SynGO synapse annotation of mig-10
GO-CAM causal activity model. Organism: Caenorhabditis elegans.
Rationale: Authors note: "Interestingly, we observed that MIG-10B selectively localized to presynaptic regions and was absent from the asynaptic regions of AIY (Fig. 1I)." Studied by co-localization of GFP_MIG-10B with Rab3.. Experimental description: p2207 "Here we examine the Caenorhabditis elegans AIY interneuron,"

Annotated activities:
1. activity of mig-10 [confocal microscopy, over expression analysis: PMID 23028145]
   occurs in: presynaptic cytosol [PMID 23028145]

Gene products: mig-10